Organism: Halothermothrix orenii (strain H 168 / OCM 544 / DSM 9562)

Sub-pathway: L-glutamate 5-semialdehyde from L-glutamate
Step 2 of 2: Gamma-glutamyl phosphate reductase, gene proA (Hore_01930), UniProt B8D0Y6, EC 1.2.1.41
  L-glutamate 5-semialdehyde + phosphate + NADP(+) = L-glutamyl 5-phosphate + NADPH + H(+) [RHEA:19541]
  Location: Cytoplasm
  Function: Catalyzes the NADPH-dependent reduction of L-glutamate 5-phosphate into L-glutamate 5-semialdehyde and phosphate. The product spontaneously undergoes cyclization to form 1-pyrroline-5-carboxylate.
  Evidence for the pathway: by sequence model

Pathway: L-proline biosynthesis (amino-acid biosynthesis) in Halothermothrix orenii (strain H 168 / OCM 544 / DSM 9562).
